pharyngeal pouch progenitor specification enabled by tmem88a, tmem88b Drer
Organism: Danio rerio
Type: Gene Ontology causal activity model

Steps, upstream to downstream:
1. activity of tmem88a [PMID 39872065]
   is causally upstream of or within step 4 (endodermal cell fate specification) [PMID 39872065]
   is causally upstream of or within, negative effect (-) step 3 (canonical Wnt signaling pathway) [PMID 39872065]
2. activity of tmem88b [PMID 39872065]
   is causally upstream of or within step 4 (endodermal cell fate specification) [PMID 39872065]
   is causally upstream of or within, negative effect (-) step 3 (canonical Wnt signaling pathway) [PMID 39872065]
3. canonical Wnt signaling pathway
   occurs in: pharyngeal endoderm [PMID 39872065]
4. endodermal cell fate specification
   occurs in: pharyngeal pouch [PMID 39872065]

Gene products: tmem88a, tmem88b